phosphatidylbutanol
Mus musculus, Comparative Toxicogenomics Database, MeSH C068564

Interactions in context:
- PLD2 protein results in increased chemical synthesis of phosphatidylbutanol (PMID 14640974)
